HIV-1 TAT T cell receptor signaling pathway
Prediction of HIV-1 virus-host protein interactions using virus and host sequence motifs. Perry Evans, et al. BMC Med Genomics. 2009;2:27-27. PMC2694829, F6

HIV-1 TAT T cell receptor signaling pathway. The KEGG T cell receptor signaling pathway is colored for TAT HHP (blue) and HHE (red), and their overlap (purple). Green boxes have proteins not involved in infection, while white boxes do not have human proteins.

Candidate Homo sapiens genes, from OCR of the figure and alias matching: CA1, LAT, NEK7
